Automatic matches of the figure's words to Homo sapiens gene names (unchecked): BNIP3L, BCL2, BNIPL, MTOR, PRKN, MAP1LC3A

Caption: Pathways for the removal of damaged mitochondria. Unrepaired mitochondrial damage or reduced membrane potential (ΔΨm) prompts the removal of mitochondria by autophagy. Autophagy starts (upper left) with the upstream complex ULK1 which is composed from Unc-51-Like Kinase 1 protein (ULK1), ATG13, mTOR kinase, and RB1-inducibile Coiled-Coil 1 (RB1CC1). Inhibition of the mTOR kinase leads to the generation of the Beclin1-Vacuolar Protein Sorting (VPS) 34-VPS15 complex. B-cell lymphoma 2 (BCL-2) blocks the induction of autophagy by binding to Beclin1 and to the Activating Molecule in Beclin1-Regulated Autophagy (AMBRA1). Displacement by BH3-only proteins activates Beclin1-VPS 34-VPS15 and induces the phagophore generation. The phagophore is elongated by the autophagy proteins ATG12-ATG5 creating the ATG16L complex, which then conjugates phosphatidylethanolamine (PE) to the procures of microtubule-associated protein 1 Light Chain 3 (LC3) to generate the LC3 II receptor. Finally, the membrane engulfs the cargo, closes its ends, and fuses with lysosomes in order to degrade its content. Mitophagy can also occur in a PINK1/Parkin dependent pathway (lower left; upper right): PINK1 is exposed at the outer membrane, where it recruits the E3 ubiquitin ligase Parkin to mitochondria. Parkin ubiquitinates outer membrane proteins, such as Mfns and Voltage-Dependent Anion Channel (VDAC), which are then degraded by the 26S proteasome. Similarly, p62/SQSTM1 (Sequestosome 1) interacts with ubiquitinated mitochondrial proteins and recruits the autophagosome through its interaction with the LC3 receptor. An alternative PINK1/Park dependent pathway is the formation of cargo-selective vesicles (lower left) which are released from mitochondria (Mitochondria-Derived Vesicles, MDV) and fuse with lysosomes. The formation of MDV is induced by increased ROS levels and does not require mitochondrial depolarization and/or LC3 or ATG5 proteins. Mitophagy in a Parkin-independent way (lower right) may also occur since (a) the autophagy receptors NIX and BNIP3 can directly interact with the autophagosome through the LC3 receptor; (b) AMBRA1 if overexpressed in the mitochondria outer membrane interacts with the LC3 receptor and can induce autophagy by both Parkin dependent and Parkin-independent pathways; and (c) PINK1 phosphorylates the ubiquitin chains in mitochondria promoting the recruitment of NDP52 [also known as Calcium binding and Coil-Coil domain protein 2, (CALCOCO2)] and optineurin autophagy receptors; subsequently, ND52 and optineurin recruit the upstream machinery of autophagy and trigger mitophagy.
Paper: Cross Talk of Proteostasis and Mitostasis in Cellular Homeodynamics, Ageing, and Disease. Sentiljana Gumeni, et al. Oxid Med Cell Longev. 2016;2016:4587691. PMC4763003, Figure 3
Pathway figure: Pathways for the removal of damaged mitochondria
